Caption: Synthesis of tacrine and quinoline derivatives 9.
Paper: Synthesis of Biologically Relevant 1,2,3- and 1,3,4-Triazoles: From Classical Pathway to Green Chemistry. Lori Gonnet, et al. Molecules. 2021 Sep;26(18):5667. PMC8464795, SF2
Pathway figure: Synthesis of Biologically Relevant 1,2,3- and 1,3,4-Triazoles: From Classical Pathway to Green Chemistry
